Curated chemical-gene interactions, Comparative Toxicogenomics Database
Organism: Danio rerio

Interactions in context:
- SLCO1D1 protein results in increased transport of the compound (PMID 26055554)
- SLCO1F2 protein alternative form results in increased transport of the compound (PMID 26055554)
- SLCO1F4 protein alternative form results in increased transport of the compound (PMID 26055554)

Compound: microcystin-LF (MeSH C524165)
